Reaction: water (CHEBI:15377) + O(4)-phosphonato-L-tyrosine(2-) residue (CHEBI:61978) => tyrosine residue (CHEBI:32789) + hydrogenphosphate (CHEBI:43474)

Catalytic residues:
- His402 (His402 in PDB 1ytw chain A, CATH 3.90.190.10): electrostatic stabiliser, hydrogen bond donor
- Asp356 (Asp356 in PDB 1ytw chain A, CATH 3.90.190.10): hydrogen bond acceptor, hydrogen bond donor, proton acceptor, proton donor
- Cys403 (Cys403 in PDB 1ytw chain A, CATH 3.90.190.10): nucleofuge, nucleophile
- Arg409 (Arg409 in PDB 1ytw chain A, CATH 3.90.190.10): electrostatic stabiliser, hydrogen bond donor
- Thr410 (Thr410 in PDB 1ytw chain A, CATH 3.90.190.10): electrostatic stabiliser, hydrogen bond donor
- Glu290 (Glu290 in PDB 1ytw chain A, CATH 3.90.190.10): steric role
- Trp354 (Trp354 in PDB 1ytw chain A, CATH 3.90.190.10): steric role

Mechanism proposal 1 (rating 3 of 3): The mechanism is thought to be primarily dissociative, with more catalytic importance placed on stabilising the negative charge on the leaving group, rather than activation of the nucleophile. Phosphoryl transfer occurs in a single step, with an inline displacement mechanism. The key components are as follows: Thr 410 hydrogen bonds to Cys 403, lowering Cys 403's pKa and stabilising a thiolate anion on this residue. Asp 356 is protonated, and acts as a general acid to protonate the substrate tyrosine residue, promoting phosphoryl transfer. The trigonal bipyramid transition state is stabilised by Arg 409. Cys 403 becomes phosphorylated. The substrate is released and water enters the active site. Asp 356 activates the water molecule by hydrogen bonding. During phosphoryl transfer, Thr 410 stabilises the growing negative charge on the thiolate of Cys 403. Arg 409 again stabilises the transition state. Asp 356 deprotonates the water nucleophile. Inorganic phosphate is formed.
Step 1. Cys403 initiates a nucleophilic attack upon the phosphate of the substrate in a substitution reaction, which eliminates the tyrosine with concomitant deprotonation of Asp356.
Step 2. Asp356 deprotonates water, which initiates a nucleophilic attack upon the phosphate of the covalently bound intermediate in a substitution reaction, which eliminates Cys403.
Chemical components: enzyme-substrate complex formation, intermediate terminated, overall product formed, bimolecular nucleophilic substitution, hydrolysis, enzyme-substrate complex cleavage, intermediate collapse, dephosphorylation, overall reactant used, intermediate formation, proton transfer
References: (PMID:8702535); doi:10.1021/ja992361o; (PMID:9799489); (PMID:19140798); (PMID:26445170); (PMID:8127855); (PMID:22564106); doi:10.1016/s0968-0004(96)10059-1; (PMID:12882518); (PMID:8845365); (PMID:7803389); (PMID:8052312); (PMID:8987394); (PMID:9553104); (PMID:1654322)

The enzyme is protein-tyrosine-phosphatase non-receptor class (EC 3.1.3.48), M-CSA entry 47. Reference protein: yopH (P15273) of Yersinia enterocolitica.
The protein tyrosine phosphatases are a group of enzymes that remove the phosphate groups from tyrosine residues. These enzymes are important in cell signalling during growth and development and act antagonistically with the protein tyrosine kinases. The PTP family is subdivided into several groups including the tyrosine specific receptor and non-receptor-like enzymes, the dual-specificity group, the low molecular weight PTPs and the cdc25 group. All members share the same mechanism of hydrolysis and are characterised by a CX5R sequence motif. The CX5R motif forms a loop that provides an oxyanion hole for the stabilisation of the phosphate group. Binding to this loop causes the movement of a conserved aspartic acid into the active site. However the cdc25 group is highly divergent. A cysteine-phosphate intermediate is formed during the reaction and is then hydrolysed. Although the different groups of PTPs are relatively divergent their active sites are highly conserved. The Yersinia genus contains a plasmid encoding a virulence factor, YopH, a tyrosine phosphatase which translocates itself into the host cell using the N-terminus. YopH is hyperactive compared to human PTPases. The catalytic domains are structurally homologous to human PTP1B, which is also a tyrosine phosphatase. YopH cleaves the phosphate off phosphorylated tyrosine residues on host proteins, interrupting the control of many eukaryotic cellular processes, and contributes to the ability to resist phagocytosis by peritoneal macrophages.
